Organism: Saccharomyces cerevisiae S288C
Source: YHTP2008, clusters from affinity purification and mass spectrometry

Subunits:
1. ANP1
2. HOC1
3. MNN10
4. MNN11
5. MNN9
6. PHB1
7. PHB2
8. YCR043C

Related known complex: alpha-1,6-mannosyltransferase complex

Complex: High-throughput cluster 41